Organism: Mus musculus
Source: TRRUST v2
Content: regulatory links found by sentence-based text mining and checked by hand

Activated targets (1):
- Cish (cytokine inducible SH2-containing protein): PMID 9129017

Transcription factor: Epor (erythropoietin receptor)
